MNXR206549: reaction in the MetaNetX namespace

Reaction: 4alpha,5-epoxy-8alpha-hydroperoxytocopherone (MNXM1560409) + H2O (WATER) = 2,3-epoxy-alpha-tocopheryl quinone (MNXM1560410) + H2O2 (MNXM732620)
Mass and charge balanced.
Compounds:
- 4alpha,5-epoxy-8alpha-hydroperoxytocopherone (MNXM1560409; vmhM:CE5839), C29H50O5, charge 0, SMILES CC1=C(C)C2(OO)OC(C)(CCCC(C)CCCC(C)CCCC(C)C)CCC23OC3(C)C1=O
- H2O (WATER; mnx:WATER), H2O, charge 0, SMILES [H]O[H]
- 2,3-epoxy-alpha-tocopheryl quinone (MNXM1560410; vmhM:CE5840), C29H50O4, charge 0, SMILES CC1=C(C)C(=O)C2(CCC(C)(O)CCCC(C)CCCC(C)CCCC(C)C)OC2(C)C1=O
- H2O2 (MNXM732620; chebi:16240), H2O2, charge 0, SMILES [H]OO[H]

The same reaction in each source database:
- VMH RE2377C: Water + 4alpha,5-epoxy-8alpha-hydroperoxytocopherone => Hydrogen peroxide + 2,3-epoxy-alpha-tocopheryl quinone
